A KEGG ortholog group

## Pathways
* Notch signaling pathway (map04330)

## Diseases
* Radio-Tartaglia syndrome (H02612)

## Functional classification
* KEGG Orthology (KO) > Brite Hierarchies > Protein families: genetic information processing > Chromosome and associated proteins
* Chromosome and associated proteins > Eukaryotic type > Histone modification proteins > Other histone modification proteins

The ortholog described above: Msx2-interacting protein
KEGG ortholog K25100
Symbol: SPEN, SHARP, MINT

## Genes in model organisms
* Homo sapiens (human): SPEN
* Mus musculus (house mouse): Spen
* Drosophila melanogaster (fruit fly): spen
* Rattus norvegicus (rat): Spen
* Danio rerio (zebrafish): si:ch1073-335m2.2, spen

## References
* Shi Y et al. Sharp, an inducible cofactor that integrates nuclear receptor repression and activation. Genes Dev 15:1140-51 (2001) doi:10.1101/gad.871201
